hsa-miR-3131
Homo sapiens, miRTarBase

Content: experimentally tested microRNA to target interactions; genes are those of the organism named

Repressed targets with strong evidence (1):
- PICK1 (protein interacting with PRKCA 1): Luciferase reporter assay, Western blotting, qRT-PCR (site NOT GIVEN); PMID 36718590

Weak evidence from CLASH, PMID 23622248 (1):
RCC2

Weak evidence from HITS-CLIP, PMID 23313552 (1):
- UBE2Z (ubiquitin conjugating enzyme E2 Z)

Weak evidence from HITS-CLIP, PMID 23824327 (1):
- PLAAT3 (phospholipase A and acyltransferase 3)

Weak evidence from PAR-CLIP, PMID 20371350 (1):
- ZNF264 (zinc finger protein 264)

Weak evidence from PAR-CLIP, PMID 21572407 (3):
HOXA3, RAB5IF, PPP1R3B

Weak evidence from PAR-CLIP, PMID 22100165 (1):
- ZNF74 (zinc finger protein 74)

Weak evidence from PAR-CLIP, PMID 23446348 (1):
- GDI1 (GDP dissociation inhibitor 1)

Weak evidence from PAR-CLIP, PMID 23592263 (7):
- ARHGAP39 (Rho GTPase activating protein 39)
- BCL7A (BAF chromatin remodeling complex subunit BCL7A)
- ERGIC2 (ERGIC and golgi 2)
- NFIC (nuclear factor I C)
- RFX2 (regulatory factor X2)
- SCAMP4 (secretory carrier membrane protein 4)
- UBE2Q1 (ubiquitin conjugating enzyme E2 Q1)

Weak evidence from PAR-CLIP, PMID 26701625 (2):
ELL, TM9SF4

Weak evidence from PAR-CLIP, PMID 27292025 (1):
- CARM1 (coactivator associated arginine methyltransferase 1)
